Compound: Coproporphyrinogen I
KEGG compound C05768

Properties:
Formula: C36H44N4O8
Exact mass: 660.3159
Mol weight: 660.76

Reactions:
Uroporphyrinogen I <=> Coproporphyrinogen I + 4 CO2 (R04972, EC 4.1.1.37)
Coproporphyrinogen I + Acceptor <=> Coproporphyrin I + Reduced acceptor + 6 H+ (R04973)

Pathways:
Porphyrin metabolism (map00860)
Metabolic pathways (map01100)
Biosynthesis of secondary metabolites (map01110)

Cross-references:
PubChem: 8063
ChEBI: 28607
PDB-CCD: 1CP[PDBj]
J-GLOBAL: J357.100I
